L-isoleucine biosynthesis in Xanthomonas oryzae pv. oryzae (strain PXO99A)

Class: Amino-acid biosynthesis

Sub-pathway: L-isoleucine from 2-oxobutanoate
Step 2 of 4: Ketol-acid reductoisomerase (NADP(+)), gene ilvC (PXO_02605), UniProt B2SNG5, EC 1.1.1.86
  (2R)-2,3-dihydroxy-3-methylbutanoate + NADP(+) = (2S)-2-acetolactate + NADPH + H(+) [RHEA:22068]
  (2R,3R)-2,3-dihydroxy-3-methylpentanoate + NADP(+) = (S)-2-ethyl-2-hydroxy-3-oxobutanoate + NADPH + H(+) [RHEA:13493]
  Cofactors: Mg(2+)
  Function: Involved in the biosynthesis of branched-chain amino acids (BCAA). Catalyzes an alkyl-migration followed by a ketol-acid reduction of (S)-2-acetolactate (S2AL) to yield (R)-2,3-dihydroxy-isovalerate. In the isomerase reaction, S2AL is rearranged via a Mg-dependent methyl migration to produce 3-hydroxy-3-methyl-2-ketobutyrate (HMKB). In the reductase reaction, this 2-ketoacid undergoes a metal-dependent reduction by NADPH to yield (R)-2,3-dihydroxy-isovalerate.
  Evidence for the pathway: by sequence model
Step 3 of 4: Dihydroxy-acid dehydratase, gene ilvD (PXO_03941), UniProt B2SK80, EC 4.2.1.9
  (2R)-2,3-dihydroxy-3-methylbutanoate => 3-methyl-2-oxobutanoate + H2O [RHEA:24809]
  (2R,3R)-2,3-dihydroxy-3-methylpentanoate => (S)-3-methyl-2-oxopentanoate + H2O [RHEA:27694]
  Cofactors: [2Fe-2S] cluster, Mg(2+)
  Evidence for the pathway: by sequence model
